Pathways in the pathogenesis of PSO
Personalized medicine—concepts, technologies, and applications in inflammatory skin diseases. Thomas Litman. APMIS. 2019 May;127(5):386-424. PMC6851586, Figure 1

Pathways in the pathogenesis of PSO. Environmental triggers (e.g. drugs, infections, physical and psychological trauma) cause predisposed individuals to develop an autoimmune reaction, although the exact initiation mechanism is still poorly understood. One explanatory model suggests that the autoantigen is LL37 (cathelicidin antimicrobial peptide, encoded by CAMP), which complexes with DNA and RNA released from stressed keratinocytes. This induces plasmacytoid dendritic cells (pDCs) to produce IFN‐α, which activates dermal dendritic cells (DCs). These cells migrate to skin‐draining lymph nodes, where they secrete IL‐12 and IL‐23, hereby stimulating naïve T‐cells to differentiate into Th1, Th17, and Th22 cells. The Th cells are attracted into the dermis by chemokines (CCL20, CCL17, CCL27, CXCL9/10/11) released by keratinocytes. Th1 cells produce IFN‐γ and TNF‐α, while Th17 cells release IL‐22 and IL‐17 family cytokines. The latter (IL‐17A/F) trigger epidermal keratinocytes to a feed‐forward inflammatory response , inducing numerous psoriasis‐associated genes [defensins, S100 proteins, chemokines; keratinocytes also produce IL‐17 cytokines, shown is a putative, autocrine IL‐17C loop ] and stimulating keratinocyte proliferation. The released chemokines CXCL1/2/3/5/8 recruit neutrophils (N), which generate ROS (reactive oxygen species), α‐defensin (DEFA1), CXCL8, CCL20, and IL‐6. IL‐23 (released by activated DCs) stimulates differentiation and expansion of Th22 cells, which secrete IL‐22 that induces STAT3 and KRT16 expression. This causes further epidermal hyperplasia and eventually formation of the psoriatic plaque. To the right (punctuated arrows) is shown the IL‐36/IL‐1 pathway prevalent in pustular psoriasis, which is characterized by accumulation of neutrophils; here, IL‐17 activated neutrophils trigger increased IL‐36 activity, which stimulates DC's to produce IL‐1β reinforcing the Th17 axis . Indicated with ⊣ are targets of approved and emerging drugs, most of which are monoclonal antibodies (see Table ). Figure modified, mainly from van de Kerkhof & Nestle in , but also from Noda et al. , and Conrad & Gilliet .

Text mining of the figure suggests these Homo sapiens genes: DEFB1, DEFB4A, S100A7, CXCL2, CXCL8, CXCL5, CXCL1, CXCL3, DEFA1, CCL20, HLA-C, STAT3, KRT16, IL1B, CXCL9, CXCL10, CXCL11, PDC
